SPTLC1: innate immunity interactions
Curated in InnateDB. Organism: Homo sapiens.

- ADRB2 physically associates with SPTLC1 (physical association). coimmunoprecipitation, epithelial cell, embryonic kidney cell line, PMID 23798571
- ORMDL3 physically associates with SPTLC1 (physical association; ORMDL3 DNA). anti tag coimmunoprecipitation, epithelial cell, embryonic kidney cell line, PMID 20182505
- ORMDL3 physically associates with SPTLC1 (physical association; ORMDL3 DNA). coimmunoprecipitation, epithelial cell, embryonic kidney cell line, PMID 20182505